endotoxin, Escherichia coli
Rattus norvegicus, Comparative Toxicogenomics Database, MeSH C044101

Endotoxin, Escherichia coli results in increased expression of protein:
- Casp3, Rhoa, Tead1, Tgfb1 (PMID 37268150)
- Agt, Hmgb1, Il6 (PMID 19114890)
- Ccl2, Irak4, Vcam1 (PMID 32464219)
- Il1b, Mpo, Tnf (PMID 12006805)
- Nos2 (PMID 17637181)
- Ptgs2 (PMID 16997862)

Endotoxin, Escherichia coli results in decreased expression of protein:
- Cyp11a1, Cyp17a1, Hsd17b10, Hsd3b1, Nr4a1, Nr5a1, Nr5a2, Star (PMID 37268150)
- Cdh5, Tjp1 (PMID 32464219)
- Alb (PMID 12006805)

Endotoxin, Escherichia coli results in decreased expression of mRNA:
- Cyp11a1, Cyp17a1, Hsd17b10, Hsd3b1, Nr4a1, Nr5a1, Nr5a2, Star (PMID 37268150)
- Nos3 (PMID 12770931)

Endotoxin, Escherichia coli results in increased expression of mRNA:
- Casp3, Tgfb1 (PMID 37268150)
- Cxcl10, Hmox1 (PMID 31813902)
- Nos2 (PMID 12770931)

Endotoxin, Escherichia coli results in increased activity of protein:
- Gpt (PMID 31813902)
- Mpo (PMID 19114890)

Endotoxin, Escherichia coli results in decreased phosphorylation of protein:
- Wwtr1, Yap1 (PMID 37268150)

Endotoxin, Escherichia coli results in decreased activity of protein:
- Cat (PMID 15669049)

Interactions in context:
- ADM inhibits the reaction [endotoxin, Escherichia coli results in increased expression of RHOA protein] (PMID 37268150)
- ADM inhibits the reaction [endotoxin, Escherichia coli results in increased expression of TEAD1 protein] (PMID 37268150)
- ADM protein inhibits the reaction [endotoxin, Escherichia coli promotes the reaction [[TEAD1 protein binds to HDAC5 protein] which results in increased expression of TGFB1 protein]] (PMID 37268150)
- ADM protein inhibits the reaction [endotoxin, Escherichia coli results in decreased expression of CYP11A1 mRNA] (PMID 37268150)
- ADM protein inhibits the reaction [endotoxin, Escherichia coli results in decreased expression of CYP11A1 protein] (PMID 37268150)
- ADM protein inhibits the reaction [endotoxin, Escherichia coli results in decreased expression of CYP17A1 mRNA] (PMID 37268150)
- ADM protein inhibits the reaction [endotoxin, Escherichia coli results in decreased expression of CYP17A1 protein] (PMID 37268150)
- ADM protein inhibits the reaction [endotoxin, Escherichia coli results in decreased expression of HSD17B10 mRNA] (PMID 37268150)
- ADM protein inhibits the reaction [endotoxin, Escherichia coli results in decreased expression of HSD17B10 protein] (PMID 37268150)
- ADM protein inhibits the reaction [endotoxin, Escherichia coli results in decreased expression of HSD3B1 mRNA] (PMID 37268150)
- ADM protein inhibits the reaction [endotoxin, Escherichia coli results in decreased expression of HSD3B1 protein] (PMID 37268150)
- ADM protein inhibits the reaction [endotoxin, Escherichia coli results in decreased expression of NR4A1 mRNA] (PMID 37268150)
- ADM protein inhibits the reaction [endotoxin, Escherichia coli results in decreased expression of NR4A1 protein] (PMID 37268150)
- ADM protein inhibits the reaction [endotoxin, Escherichia coli results in decreased expression of NR5A1 mRNA] (PMID 37268150)
- ADM protein inhibits the reaction [endotoxin, Escherichia coli results in decreased expression of NR5A1 protein] (PMID 37268150)
- ADM protein inhibits the reaction [endotoxin, Escherichia coli results in decreased expression of NR5A2 mRNA] (PMID 37268150)
- ADM protein inhibits the reaction [endotoxin, Escherichia coli results in decreased expression of NR5A2 protein] (PMID 37268150)
- ADM protein inhibits the reaction [endotoxin, Escherichia coli results in decreased expression of STAR mRNA] (PMID 37268150)
- ADM protein inhibits the reaction [endotoxin, Escherichia coli results in decreased expression of STAR protein] (PMID 37268150)
- ADM protein inhibits the reaction [endotoxin, Escherichia coli results in decreased phosphorylation of WWTR1 protein] (PMID 37268150)
- ADM protein inhibits the reaction [endotoxin, Escherichia coli results in decreased phosphorylation of YAP1 protein] (PMID 37268150)
- ADM protein inhibits the reaction [endotoxin, Escherichia coli results in increased expression of CASP3 mRNA] (PMID 37268150)
- ADM protein inhibits the reaction [endotoxin, Escherichia coli results in increased expression of CASP3 protein] (PMID 37268150)
- ADM protein inhibits the reaction [endotoxin, Escherichia coli results in increased expression of TGFB1 mRNA] (PMID 37268150)
- ADM protein inhibits the reaction [endotoxin, Escherichia coli results in increased expression of TGFB1 protein] (PMID 37268150)
- Enalapril inhibits the reaction [endotoxin, Escherichia coli results in increased expression of AGT protein] (PMID 19114890)
- N-(oxo-5,6-dihydrophenanthridin-2-yl)-N,N-dimethylacetamide hydrochloride inhibits the reaction [endotoxin, Escherichia coli results in decreased expression of ALB protein] (PMID 12006805)
- TGFB1 protein promotes the reaction [endotoxin, Escherichia coli results in increased expression of CASP3 mRNA] (PMID 37268150)
- TGFB1 protein promotes the reaction [endotoxin, Escherichia coli results in increased expression of CASP3 protein] (PMID 37268150)
- Ginkgo biloba extract inhibits the reaction [endotoxin, Escherichia coli results in decreased activity of CAT protein] (PMID 15669049)
- Ginkgo biloba extract promotes the reaction [Vitamin E inhibits the reaction [endotoxin, Escherichia coli results in decreased activity of CAT protein]] (PMID 15669049)
- Vitamin E inhibits the reaction [endotoxin, Escherichia coli results in decreased activity of CAT protein] (PMID 15669049)
- Vitamin E promotes the reaction [Ginkgo biloba extract inhibits the reaction [endotoxin, Escherichia coli results in decreased activity of CAT protein]] (PMID 15669049)
- 5,7-dihydroxy-6-methoxy-2-phenylchromen-4-one inhibits the reaction [endotoxin, Escherichia coli results in increased expression of CCL2 protein] (PMID 32464219)
- 5,7-dihydroxy-6-methoxy-2-phenylchromen-4-one inhibits the reaction [endotoxin, Escherichia coli results in decreased expression of CDH5 protein] (PMID 32464219)
- Heparin inhibits the reaction [endotoxin, Escherichia coli results in increased expression of CXCL10 mRNA] (PMID 31813902)
- TGFB1 protein promotes the reaction [endotoxin, Escherichia coli results in decreased expression of CYP11A1 mRNA] (PMID 37268150)
- TGFB1 protein promotes the reaction [endotoxin, Escherichia coli results in decreased expression of CYP11A1 protein] (PMID 37268150)
- TGFB1 protein promotes the reaction [endotoxin, Escherichia coli results in decreased expression of CYP17A1 mRNA] (PMID 37268150)
- TGFB1 protein promotes the reaction [endotoxin, Escherichia coli results in decreased expression of CYP17A1 protein] (PMID 37268150)
- Diclofenac promotes the reaction [endotoxin, Escherichia coli results in increased activity of GPT protein] (PMID 31813902)
- Heparin inhibits the reaction [Diclofenac promotes the reaction [endotoxin, Escherichia coli results in increased activity of GPT protein]] (PMID 31813902)
- endotoxin, Escherichia coli promotes the reaction [[TEAD1 protein binds to HDAC5 protein] which results in increased expression of TGFB1 protein] (PMID 37268150)
- 5,7-dihydroxy-6-methoxy-2-phenylchromen-4-one inhibits the reaction [endotoxin, Escherichia coli results in increased expression of HMGB1 protein] (PMID 32464219)
- Enalapril inhibits the reaction [endotoxin, Escherichia coli results in increased expression of HMGB1 protein] (PMID 19114890)
- Heparin inhibits the reaction [endotoxin, Escherichia coli results in increased expression of HMOX1 mRNA] (PMID 31813902)
- TGFB1 protein promotes the reaction [endotoxin, Escherichia coli results in decreased expression of HSD17B10 mRNA] (PMID 37268150)
- TGFB1 protein promotes the reaction [endotoxin, Escherichia coli results in decreased expression of HSD17B10 protein] (PMID 37268150)
- TGFB1 protein promotes the reaction [endotoxin, Escherichia coli results in decreased expression of HSD3B1 mRNA] (PMID 37268150)
- TGFB1 protein promotes the reaction [endotoxin, Escherichia coli results in decreased expression of HSD3B1 protein] (PMID 37268150)
- [5,7-dihydroxy-6-methoxy-2-phenylchromen-4-one co-treated with endotoxin, Escherichia coli] results in increased expression of IL10 protein (PMID 32464219)
- 5,7-dihydroxy-6-methoxy-2-phenylchromen-4-one inhibits the reaction [endotoxin, Escherichia coli results in increased expression of IL1B protein] (PMID 32464219)
- N-(oxo-5,6-dihydrophenanthridin-2-yl)-N,N-dimethylacetamide hydrochloride inhibits the reaction [endotoxin, Escherichia coli results in increased expression of IL1B protein] (PMID 12006805)
- IL1RN protein inhibits the reaction [endotoxin, Escherichia coli results in increased expression of TNF protein] (PMID 7648339)
- 5,7-dihydroxy-6-methoxy-2-phenylchromen-4-one inhibits the reaction [endotoxin, Escherichia coli results in increased expression of IL6 protein] (PMID 32464219)
- Enalapril inhibits the reaction [endotoxin, Escherichia coli results in increased expression of IL6 protein] (PMID 19114890)
- 5,7-dihydroxy-6-methoxy-2-phenylchromen-4-one inhibits the reaction [endotoxin, Escherichia coli results in increased expression of IRAK4 protein] (PMID 32464219)
- Enalapril inhibits the reaction [endotoxin, Escherichia coli results in increased activity of MPO protein] (PMID 19114890)
- N-(oxo-5,6-dihydrophenanthridin-2-yl)-N,N-dimethylacetamide hydrochloride inhibits the reaction [endotoxin, Escherichia coli results in increased expression of MPO protein] (PMID 12006805)
- Ascorbic Acid inhibits the reaction [endotoxin, Escherichia coli results in increased expression of NOS2 protein] (PMID 17637181)
- eugenosedin-A inhibits the reaction [endotoxin, Escherichia coli results in increased expression of NOS2 protein] (PMID 17637181)
- pimagedine inhibits the reaction [endotoxin, Escherichia coli results in increased expression of NOS2 protein] (PMID 17637181)
- Trazodone inhibits the reaction [endotoxin, Escherichia coli results in increased expression of NOS2 protein] (PMID 17637181)
- Yohimbine inhibits the reaction [endotoxin, Escherichia coli results in increased expression of NOS2 protein] (PMID 17637181)
- TGFB1 protein promotes the reaction [endotoxin, Escherichia coli results in decreased expression of NR4A1 mRNA] (PMID 37268150)
- TGFB1 protein promotes the reaction [endotoxin, Escherichia coli results in decreased expression of NR4A1 protein] (PMID 37268150)
- TGFB1 protein promotes the reaction [endotoxin, Escherichia coli results in decreased expression of NR5A1 mRNA] (PMID 37268150)
- TGFB1 protein promotes the reaction [endotoxin, Escherichia coli results in decreased expression of NR5A1 protein] (PMID 37268150)
- TGFB1 protein promotes the reaction [endotoxin, Escherichia coli results in decreased expression of NR5A2 mRNA] (PMID 37268150)
- TGFB1 protein promotes the reaction [endotoxin, Escherichia coli results in decreased expression of NR5A2 protein] (PMID 37268150)
- Ascorbic Acid inhibits the reaction [endotoxin, Escherichia coli results in increased expression of PTGS2 protein] (PMID 17637181)
- endotoxin, Escherichia coli promotes the reaction [PTGS2 protein results in increased chemical synthesis of Dinoprostone] (PMID 16997862)
- eugenosedin-A inhibits the reaction [endotoxin, Escherichia coli results in increased expression of PTGS2 protein] (PMID 17637181)
- Ibuprofen inhibits the reaction [endotoxin, Escherichia coli promotes the reaction [PTGS2 protein results in increased chemical synthesis of Dinoprostone]] (PMID 16997862)
- Ibuprofen inhibits the reaction [endotoxin, Escherichia coli results in increased expression of PTGS2 protein] (PMID 16997862)
- pimagedine inhibits the reaction [endotoxin, Escherichia coli results in increased expression of PTGS2 protein] (PMID 17637181)
- Trazodone inhibits the reaction [endotoxin, Escherichia coli results in increased expression of PTGS2 protein] (PMID 17637181)
- Yohimbine inhibits the reaction [endotoxin, Escherichia coli results in increased expression of PTGS2 protein] (PMID 17637181)
- TGFB1 protein promotes the reaction [endotoxin, Escherichia coli results in decreased expression of STAR mRNA] (PMID 37268150)
- TGFB1 protein promotes the reaction [endotoxin, Escherichia coli results in decreased expression of STAR protein] (PMID 37268150)
- 5,7-dihydroxy-6-methoxy-2-phenylchromen-4-one inhibits the reaction [endotoxin, Escherichia coli results in decreased expression of TJP1 protein] (PMID 32464219)
- 5,7-dihydroxy-6-methoxy-2-phenylchromen-4-one inhibits the reaction [endotoxin, Escherichia coli results in increased expression of TNF protein] (PMID 32464219)
- Enalapril inhibits the reaction [endotoxin, Escherichia coli results in increased expression of TNF protein] (PMID 19114890)
- N-(oxo-5,6-dihydrophenanthridin-2-yl)-N,N-dimethylacetamide hydrochloride inhibits the reaction [endotoxin, Escherichia coli results in increased expression of TNF protein] (PMID 12006805)
- 5,7-dihydroxy-6-methoxy-2-phenylchromen-4-one inhibits the reaction [endotoxin, Escherichia coli results in increased expression of VCAM1 protein] (PMID 32464219)

Effects on cell and tissue processes:
- endotoxin, Escherichia coli results in increased amylase secretion, in Plasma (PMID 12006805)
- endotoxin, Escherichia coli results in increased cell migration, in Lung (PMID 19114890)
- endotoxin, Escherichia coli results in decreased creatinine metabolic process, in Plasma (PMID 12006805)
- [endotoxin, Escherichia coli results in decreased creatinine metabolic process] which results in increased abundance of Creatinine, in Plasma (PMID 12006805)
- N-(oxo-5,6-dihydrophenanthridin-2-yl)-N,N-dimethylacetamide hydrochloride inhibits the reaction [endotoxin, Escherichia coli results in decreased creatinine metabolic process], in Plasma (PMID 12006805)
- N-(oxo-5,6-dihydrophenanthridin-2-yl)-N,N-dimethylacetamide hydrochloride inhibits the reaction [[endotoxin, Escherichia coli results in decreased creatinine metabolic process] which results in increased abundance of Creatinine], in Plasma (PMID 12006805)
- endotoxin, Escherichia coli results in decreased glutathione peroxidase activity, in Kidney (PMID 15669049)
- Ginkgo biloba extract inhibits the reaction [endotoxin, Escherichia coli results in decreased glutathione peroxidase activity], in Kidney (PMID 15669049)
- Ginkgo biloba extract promotes the reaction [Vitamin E inhibits the reaction [endotoxin, Escherichia coli results in decreased glutathione peroxidase activity]], in Kidney (PMID 15669049)
- Vitamin E inhibits the reaction [endotoxin, Escherichia coli results in decreased glutathione peroxidase activity], in Kidney (PMID 15669049)
- Vitamin E promotes the reaction [Ginkgo biloba extract inhibits the reaction [endotoxin, Escherichia coli results in decreased glutathione peroxidase activity]], in Kidney (PMID 15669049)
- endotoxin, Escherichia coli results in increased inflammatory response, in Lung (PMID 19114890)
- 5,7-dihydroxy-6-methoxy-2-phenylchromen-4-one inhibits the reaction [endotoxin, Escherichia coli results in increased leukocyte migration involved in inflammatory response], in Aorta, Vasa Vasorum (PMID 32464219)
- endotoxin, Escherichia coli results in increased leukocyte migration involved in inflammatory response, in Aorta, Vasa Vasorum (PMID 32464219)
- endotoxin, Escherichia coli results in increased lipid catabolic process, in Blood (PMID 15669049)
- endotoxin, Escherichia coli results in increased lipid catabolic process, in Kidney (PMID 15669049)
- endotoxin, Escherichia coli results in increased lipid catabolic process, in Liver, Mitochondria (PMID 31813902)
- [endotoxin, Escherichia coli results in increased lipid catabolic process] which results in increased oxidation of Cardiolipins, in Liver, Mitochondria (PMID 31813902)
- Ginkgo biloba extract inhibits the reaction [endotoxin, Escherichia coli results in increased lipid catabolic process], in Blood (PMID 15669049)
- Ginkgo biloba extract inhibits the reaction [endotoxin, Escherichia coli results in increased lipid catabolic process], in Kidney (PMID 15669049)
- Ginkgo biloba extract promotes the reaction [Vitamin E inhibits the reaction [endotoxin, Escherichia coli results in increased lipid catabolic process]], in Blood (PMID 15669049)
- Ginkgo biloba extract promotes the reaction [Vitamin E inhibits the reaction [endotoxin, Escherichia coli results in increased lipid catabolic process]], in Kidney (PMID 15669049)
- Vitamin E inhibits the reaction [endotoxin, Escherichia coli results in increased lipid catabolic process], in Blood (PMID 15669049)
- Vitamin E inhibits the reaction [endotoxin, Escherichia coli results in increased lipid catabolic process], in Kidney (PMID 15669049)
- Vitamin E promotes the reaction [Ginkgo biloba extract inhibits the reaction [endotoxin, Escherichia coli results in increased lipid catabolic process]], in Blood (PMID 15669049)
- Vitamin E promotes the reaction [Ginkgo biloba extract inhibits the reaction [endotoxin, Escherichia coli results in increased lipid catabolic process]], in Kidney (PMID 15669049)
- endotoxin, Escherichia coli results in increased lipid oxidation, in Intestines (PMID 12006805)
- endotoxin, Escherichia coli results in increased lipid oxidation, in Liver (PMID 12006805)
- endotoxin, Escherichia coli results in increased lipid oxidation, in Lung (PMID 12006805)
- [endotoxin, Escherichia coli results in increased lipid oxidation] which results in increased abundance of Malondialdehyde, in Intestines (PMID 12006805)
- [endotoxin, Escherichia coli results in increased lipid oxidation] which results in increased abundance of Malondialdehyde, in Liver (PMID 12006805)
- [endotoxin, Escherichia coli results in increased lipid oxidation] which results in increased abundance of Malondialdehyde, in Lung (PMID 12006805)
- N-(oxo-5,6-dihydrophenanthridin-2-yl)-N,N-dimethylacetamide hydrochloride inhibits the reaction [endotoxin, Escherichia coli results in increased lipid oxidation], in Intestines (PMID 12006805)
- N-(oxo-5,6-dihydrophenanthridin-2-yl)-N,N-dimethylacetamide hydrochloride inhibits the reaction [endotoxin, Escherichia coli results in increased lipid oxidation], in Liver (PMID 12006805)
- N-(oxo-5,6-dihydrophenanthridin-2-yl)-N,N-dimethylacetamide hydrochloride inhibits the reaction [[endotoxin, Escherichia coli results in increased lipid oxidation] which results in increased abundance of Malondialdehyde], in Intestines (PMID 12006805)
- N-(oxo-5,6-dihydrophenanthridin-2-yl)-N,N-dimethylacetamide hydrochloride inhibits the reaction [[endotoxin, Escherichia coli results in increased lipid oxidation] which results in increased abundance of Malondialdehyde], in Liver (PMID 12006805)
- 5,7-dihydroxy-6-methoxy-2-phenylchromen-4-one inhibits the reaction [endotoxin, Escherichia coli results in decreased lymphocyte homeostasis], in Blood (PMID 32464219)
- endotoxin, Escherichia coli results in decreased lymphocyte homeostasis, in Blood (PMID 32464219)
- endotoxin, Escherichia coli results in increased negative regulation of protein secretion, in Plasma (PMID 12006805)
- N-(oxo-5,6-dihydrophenanthridin-2-yl)-N,N-dimethylacetamide hydrochloride inhibits the reaction [endotoxin, Escherichia coli results in increased negative regulation of protein secretion], in Plasma (PMID 12006805)
- endotoxin, Escherichia coli results in increased negative regulation of response to drug, in Aorta (PMID 12006805)
- [endotoxin, Escherichia coli results in increased negative regulation of response to drug] which results in decreased susceptibility to Phenylephrine, in Aorta (PMID 12006805)
- N-(oxo-5,6-dihydrophenanthridin-2-yl)-N,N-dimethylacetamide hydrochloride inhibits the reaction [endotoxin, Escherichia coli results in increased negative regulation of response to drug], in Aorta (PMID 12006805)
- N-(oxo-5,6-dihydrophenanthridin-2-yl)-N,N-dimethylacetamide hydrochloride inhibits the reaction [[endotoxin, Escherichia coli results in increased negative regulation of response to drug] which results in decreased susceptibility to Phenylephrine], in Aorta (PMID 12006805)
- endotoxin, Escherichia coli inhibits the reaction [Acetylcholine results in increased negative regulation of vasoconstriction], in Aorta (PMID 12006805)
- N-(oxo-5,6-dihydrophenanthridin-2-yl)-N,N-dimethylacetamide hydrochloride inhibits the reaction [endotoxin, Escherichia coli inhibits the reaction [Acetylcholine results in increased negative regulation of vasoconstriction]], in Aorta (PMID 12006805)
- 5,7-dihydroxy-6-methoxy-2-phenylchromen-4-one inhibits the reaction [endotoxin, Escherichia coli results in decreased neutrophil homeostasis], in Blood (PMID 32464219)
- endotoxin, Escherichia coli results in decreased neutrophil homeostasis, in Blood (PMID 32464219)
- ADM protein inhibits the reaction [endotoxin, Escherichia coli results in increased positive regulation of apoptotic process], in Leydig Cells (PMID 37268150)
- ADM protein inhibits the reaction [[endotoxin, Escherichia coli results in increased positive regulation of apoptotic process] which results in increased positive regulation of steroid biosynthetic process], in Leydig Cells (PMID 37268150)
- endotoxin, Escherichia coli results in increased positive regulation of apoptotic process, in Leydig Cells (PMID 37268150)
- TGFB1 protein promotes the reaction [endotoxin, Escherichia coli results in increased positive regulation of apoptotic process], in Leydig Cells (PMID 37268150)
- [ADM protein results in increased positive regulation of hippo signaling] inhibits the reaction [endotoxin, Escherichia coli results in increased expression of TGFB1 protein], in Leydig Cells (PMID 37268150)
- 5,7-dihydroxy-6-methoxy-2-phenylchromen-4-one inhibits the reaction [endotoxin, Escherichia coli results in increased positive regulation of I-kappaB kinase/NF-kappaB signaling], in Aorta (PMID 32464219)
- endotoxin, Escherichia coli results in increased positive regulation of I-kappaB kinase/NF-kappaB signaling, in Aorta (PMID 32464219)
- 5,7-dihydroxy-6-methoxy-2-phenylchromen-4-one inhibits the reaction [endotoxin, Escherichia coli results in increased positive regulation of macrophage chemotaxis], in Aorta, Endothelium, Macrophages (PMID 32464219)
- 5,7-dihydroxy-6-methoxy-2-phenylchromen-4-one inhibits the reaction [endotoxin, Escherichia coli results in increased positive regulation of macrophage chemotaxis], in Aorta, Vasa Vasorum, Macrophages (PMID 32464219)
- endotoxin, Escherichia coli results in increased positive regulation of macrophage chemotaxis, in Aorta, Endothelium, Macrophages (PMID 32464219)
- endotoxin, Escherichia coli results in increased positive regulation of macrophage chemotaxis, in Aorta, Vasa Vasorum, Macrophages (PMID 32464219)
- Cyclosporine inhibits the reaction [endotoxin, Escherichia coli promotes the reaction [Diclofenac results in increased positive regulation of mitochondrial membrane permeability]], in Liver, Mitochondria (PMID 31813902)
- endotoxin, Escherichia coli promotes the reaction [Diclofenac results in increased positive regulation of mitochondrial membrane permeability], in Liver, Mitochondria (PMID 31813902)
- Heparin inhibits the reaction [endotoxin, Escherichia coli promotes the reaction [Diclofenac results in increased positive regulation of mitochondrial membrane permeability]], in Liver, Mitochondria (PMID 31813902)
- endotoxin, Escherichia coli results in increased positive regulation of NAD+ ADP-ribosyltransferase activity, in Lung (PMID 12006805)
- [endotoxin, Escherichia coli results in increased positive regulation of NAD+ ADP-ribosyltransferase activity] which results in increased abundance of Poly Adenosine Diphosphate Ribose, in Lung (PMID 12006805)
- N-(oxo-5,6-dihydrophenanthridin-2-yl)-N,N-dimethylacetamide hydrochloride inhibits the reaction [endotoxin, Escherichia coli results in increased positive regulation of NAD+ ADP-ribosyltransferase activity], in Lung (PMID 12006805)
- N-(oxo-5,6-dihydrophenanthridin-2-yl)-N,N-dimethylacetamide hydrochloride inhibits the reaction [[endotoxin, Escherichia coli results in increased positive regulation of NAD+ ADP-ribosyltransferase activity] which results in increased abundance of Poly Adenosine Diphosphate Ribose], in Lung (PMID 12006805)
- 5,7-dihydroxy-6-methoxy-2-phenylchromen-4-one inhibits the reaction [endotoxin, Escherichia coli results in increased positive regulation of neutrophil chemotaxis], in Aorta, Neutrophils (PMID 32464219)
- endotoxin, Escherichia coli results in increased positive regulation of neutrophil chemotaxis, in Aorta, Neutrophils (PMID 32464219)
- endotoxin, Escherichia coli results in increased positive regulation of nitric oxide biosynthetic process, in Plasma (PMID 12006805)
- [endotoxin, Escherichia coli results in increased positive regulation of nitric oxide biosynthetic process] which results in increased abundance of Nitrogen Oxides, in Plasma (PMID 12006805)
- N-(oxo-5,6-dihydrophenanthridin-2-yl)-N,N-dimethylacetamide hydrochloride inhibits the reaction [endotoxin, Escherichia coli results in increased positive regulation of nitric oxide biosynthetic process], in Plasma (PMID 12006805)
- N-(oxo-5,6-dihydrophenanthridin-2-yl)-N,N-dimethylacetamide hydrochloride inhibits the reaction [[endotoxin, Escherichia coli results in increased positive regulation of nitric oxide biosynthetic process] which results in increased abundance of Nitrogen Oxides], in Plasma (PMID 12006805)
- 5,7-dihydroxy-6-methoxy-2-phenylchromen-4-one inhibits the reaction [endotoxin, Escherichia coli results in increased positive regulation of nitric-oxide synthase activity], in Aorta (PMID 32464219)
- endotoxin, Escherichia coli results in increased positive regulation of nitric-oxide synthase activity, in Aorta (PMID 32464219)
- Nitroarginine inhibits the reaction [endotoxin, Escherichia coli results in increased positive regulation of nitric-oxide synthase activity], in Aorta (PMID 32464219)
- 5,7-dihydroxy-6-methoxy-2-phenylchromen-4-one inhibits the reaction [endotoxin, Escherichia coli inhibits the reaction [Phenylephrine results in increased positive regulation of vasoconstriction]], in Aorta (PMID 32464219)
- endotoxin, Escherichia coli inhibits the reaction [Phenylephrine results in increased positive regulation of vasoconstriction], in Aorta (PMID 32464219)
- Nitroarginine inhibits the reaction [endotoxin, Escherichia coli inhibits the reaction [Phenylephrine results in increased positive regulation of vasoconstriction]], in Aorta (PMID 32464219)
- endotoxin, Escherichia coli results in increased succinate dehydrogenase (ubiquinone) activity, in Liver, Mitochondria (PMID 31813902)
- Heparin inhibits the reaction [endotoxin, Escherichia coli results in increased succinate dehydrogenase (ubiquinone) activity], in Liver, Mitochondria (PMID 31813902)
- endotoxin, Escherichia coli results in decreased superoxide dismutase activity, in Kidney (PMID 15669049)
- Ginkgo biloba extract inhibits the reaction [endotoxin, Escherichia coli results in decreased superoxide dismutase activity], in Kidney (PMID 15669049)
- Ginkgo biloba extract promotes the reaction [Vitamin E inhibits the reaction [endotoxin, Escherichia coli results in decreased superoxide dismutase activity]], in Kidney (PMID 15669049)
- Vitamin E inhibits the reaction [endotoxin, Escherichia coli results in decreased superoxide dismutase activity], in Kidney (PMID 15669049)
- Vitamin E promotes the reaction [Ginkgo biloba extract inhibits the reaction [endotoxin, Escherichia coli results in decreased superoxide dismutase activity]], in Kidney (PMID 15669049)
- 5,7-dihydroxy-6-methoxy-2-phenylchromen-4-one inhibits the reaction [endotoxin, Escherichia coli results in decreased tight junction organization], in Aorta (PMID 32464219)
- endotoxin, Escherichia coli results in decreased tight junction organization, in Aorta (PMID 32464219)
- endotoxin, Escherichia coli results in decreased urate metabolic process, in Plasma (PMID 12006805)
- [endotoxin, Escherichia coli results in decreased urate metabolic process] which results in increased abundance of Urea, in Plasma (PMID 12006805)
- N-(oxo-5,6-dihydrophenanthridin-2-yl)-N,N-dimethylacetamide hydrochloride inhibits the reaction [endotoxin, Escherichia coli results in decreased urate metabolic process], in Plasma (PMID 12006805)
- N-(oxo-5,6-dihydrophenanthridin-2-yl)-N,N-dimethylacetamide hydrochloride inhibits the reaction [[endotoxin, Escherichia coli results in decreased urate metabolic process] which results in increased abundance of Urea], in Plasma (PMID 12006805)
- endotoxin, Escherichia coli results in increased vasoconstriction, in Arterioles (PMID 7648339)
- IL1RN protein inhibits the reaction [endotoxin, Escherichia coli results in increased vasoconstriction], in Arterioles (PMID 7648339)
